EC 7.2.2.16: ABC-type ferric hydroxamate transporter

Other names: iron(III) hydroxamate ABC transporter; iron(III) hydroxamate transporting ATPase
Class: Translocases (EC 7.-.-.-) > Catalysing the translocation of inorganic cations (EC 7.2.-.-) > Linked to the hydrolysis of a nucleoside triphosphate (EC 7.2.2.-)
Reaction catalysed:
- ATP + H2O + Fe(3+)-hydroxamate complex-[hydroxamate-binding protein]Side 1 = ADP + phosphate + Fe(3+)-hydroxamate complexSide 2 + [hydroxamate-binding protein]Side 1
Comments:
- An ATP-binding cassette (ABC) type transporter, characterized by the presence of two similar ATP-binding domains/proteins and two integral membrane domains/proteins.
- A bacterial enzyme that interacts with an extracytoplasmic substrate binding protein and mediates the import of Fe(3+)-complexed hydroxamate siderophores such as coprogen, ferrichrome and the ferric hydroxamate antibiotic, albomycin.
- Formerly EC 3.6.3.34.

Swiss-Prot proteins (2 in 2 organisms):
- Bacillus subtilis (strain 168): fhuC (P49938)
- Escherichia coli (strain K12): fhuC (P07821)
